Pathway figure: Schematic summarizing the present findings
Paper: IL-6- and NGF-Induced Rapid Control of Protein Synthesis and Nociceptive Plasticity via Convergent Signaling to the eIF4F Complex. Ohannes K. Melemedjian, et al. J Neurosci. 2010 Nov 10;30(45):15113-15123. PMC3056511, Figure 7
Automatic matches of the figure's words to Homo sapiens gene names (unchecked): NGF, MTOR, EIF4E, ELF3

Caption: Schematic summarizing the present findings. IL-6 signals through the MEK/ERK/Mnk pathway to phosphorylate the cap-binding protein eIF4E. NGF signals primarily through the PI3 kinase/AKT/mTOR pathway to phosphorylate both 4EBP and eIF4G. Phosphorylation of 4EBP, which is a negative regulator of eIF4F complex formation, results in its dissociation from eIF4E, thus allowing the binding of eIF4E to eIF4G to occur. Phosphorylation of eIF4E and eIF4G enhances the formation of the eIF4F cap-binding complex. The outcome of IL-6- and NGF-mediated eIF4F cap complex formation is the enhancement of cap-dependent translation, leading to rapid changes in translational control of gene expression in sensory neurons, and this effect is linked to mechanical allodynia evoked by these algogens.
